Equation: (S)-tetrahydropapaverine + S-adenosyl-L-methionine = (S)-N-methyltetrahydropapaverine + S-adenosyl-L-homocysteine + H(+)
Left side:
- (S)-tetrahydropapaverine [(S)-tetrahydropapaverine(1+)]: CHEBI:195219; formula C20H26NO4, charge 1; SMILES COc1ccc(C[C@@H]2[NH2+]CCc3cc(OC)c(OC)cc32)cc1OC
- S-adenosyl-L-methionine [S-adenosyl-L-methionine zwitterion]: CHEBI:59789; formula C15H23N6O5S, charge 1; SMILES C[S+](CC[C@H]([NH3+])C(=O)[O-])C[C@H]1O[C@@H](n2cnc3c(N)ncnc32)[C@H](O)[C@@H]1O
Right side:
- (S)-N-methyltetrahydropapaverine [(S)-laudanosine(1+)]: CHEBI:195218; formula C21H28NO4, charge 1; SMILES COc1ccc(C[C@H]2c3cc(OC)c(OC)cc3CC[NH+]2C)cc1OC
- S-adenosyl-L-homocysteine [S-adenosyl-L-homocysteine zwitterion]: CHEBI:57856; formula C14H20N6O5S, charge 0; SMILES Nc1ncnc2c1ncn2[C@@H]1O[C@H](CSCC[C@H]([NH3+])C(=O)[O-])[C@@H](O)[C@H]1O
- H(+) [hydron]: CHEBI:15378; formula H, charge 1; SMILES [H+]
Reaction SMILES (left to right): COC1=CC=C(C[C@@H]2[NH2+]CCC3=C2C=C(OC)C(OC)=C3)C=C1OC.C[S+](CC[C@H]([NH3+])C(=O)[O-])C[C@H]1O[C@@H](N2C=NC3=C2N=CN=C3N)[C@H](O)[C@@H]1O>>COC1=CC=C(C[C@H]2C3=C(C=C(OC)C(OC)=C3)CC[NH+]2C)C=C1OC.NC1=NC=NC2=C1N=CN2[C@@H]1O[C@H](CSCC[C@H]([NH3+])C(=O)[O-])[C@@H](O)[C@H]1O.[H+]
Status: approved, chemically balanced.

Enzymes curated in Swiss-Prot (2 proteins, 2 organisms):
- Papaver somniferum (Opium poppy): RNMT (A0A1C9U5X5; experimental; PMID:27634038)
- Thalictrum flavum subsp. glaucum (Yellow meadow rue): PavNMT (C3SBW0; physiological direction left-to-right; experimental; PMID:27573242)

Literature: PMID:27573242

Enzyme classification: EC 2.1.1.337, reticuline N-methyltransferase
Rhea entry RHEA:51548.
